MNXR101111: Lnlncgcoa peroxisomal transport

Reaction: (6Z,9Z,12Z)-octadecatrienoyl-CoA [side 1] = (6Z,9Z,12Z)-octadecatrienoyl-CoA [side 2]
Mass and charge balanced. Transport between compartments.
Compounds:
- (6Z,9Z,12Z)-octadecatrienoyl-CoA (MNXM1104071; chebi:57363), C39H60N7O17P3S, charge -4, SMILES CCCCC/C=C\C/C=C\C/C=C\CCCCC(=O)SCCNC(=O)CCNC(=O)[C@H](O)C(C)(C)COP(=O)([O-])OP(=O)([O-])OC[C@H]1O[C@@H](N2C=NC3=C2N=CN=C3N)[C@H](O)[C@@H]1OP(=O)([O-])[O-]

The same reaction in each source database:
- BiGG LNLNCGCOAtx (Lnlncgcoa peroxisomal transport): Gamma-linolenoyl-CoA [cytosol] = Gamma-linolenoyl-CoA [peroxisome]
- BiGG SK_lnlncgcoa_c (Sink lnlncgcoa): Gamma-linolenoyl-CoA [model boundary] = Gamma-linolenoyl-CoA [cytosol]
- BiGG r2537 (Utilized transport): Gamma-linolenoyl-CoA [endoplasmic reticulum] = Gamma-linolenoyl-CoA [cytosol]
- VMH r2537: gamma-linolenoyl-CoA(4-) [cytosol] => gamma-linolenoyl-CoA(4-) [endoplasmic reticulum]
